Ipo11 (MGI:MGI:2442377)
Organism: Mus musculus
Type: Gene Ontology causal activity model

Annotated activities:
- Ipo11 acts causally upstream of or within ribosomal protein import into nucleus (input Rpl11) [PMID 11809816]
- Ipo11 has nuclear import signal receptor activity [PMID 11809816]
- Ipo11 has protein binding; input Rpl12 [PMID 11809816]
- Ipo11 has protein binding; input Ube2e3 [PMID 11809816]